Soman
Mus musculus, Comparative Toxicogenomics Database, MeSH D012999

Soman results in increased expression of protein:
- Ccl5, Cxcl1, Icam1, Il1b, Il6, Tnf (PMID 22245128)
- Bax, Trp53 (PMID 16054742)

Soman results in increased expression of mRNA:
- Ccl5, Cxcl1, Icam1, Il1b, Il6, Socs3, Tnf, Vcam1 (PMID 22245128)

Soman analog results in decreased activity of protein:
- Ache, Bche, Ces1c (PMID 22209767)

Soman results in decreased activity of protein:
- Ache (PMID 19429243)

Soman results in increased phosphorylation of protein:
- Myc (PMID 19153978)

Soman binds to protein:
- Trf (PMID 18930948)

Interactions in context:
- HNK-102 inhibits the reaction [Soman results in decreased activity of ACHE protein] (PMID 28078916)
- [Ketamine co-treated with Atropine] inhibits the reaction [Soman results in increased expression of CCL5 mRNA] (PMID 22245128)
- [Ketamine co-treated with Atropine] inhibits the reaction [Soman results in increased expression of CCL5 protein] (PMID 22245128)
- CES1C protein affects the susceptibility to Soman (PMID 33290784)
- CES1C protein affects the susceptibility to [Soman co-treated with Coumarins] (PMID 21875074)
- [Midazolam co-treated with Cannabidiol] affects the reaction [CES1C protein affects the susceptibility to Soman] (PMID 33290784)
- [Ketamine co-treated with Atropine] inhibits the reaction [Soman results in increased expression of CXCL1 mRNA] (PMID 22245128)
- [Ketamine co-treated with Atropine] inhibits the reaction [Soman results in increased expression of CXCL1 protein] (PMID 22245128)
- [Ketamine co-treated with Atropine] inhibits the reaction [Soman results in increased expression of ICAM1 mRNA] (PMID 22245128)
- [Ketamine co-treated with Atropine] inhibits the reaction [Soman results in increased expression of ICAM1 protein] (PMID 22245128)
- [Ketamine co-treated with Atropine] inhibits the reaction [Soman results in increased expression of IL1B mRNA] (PMID 22245128)
- [Ketamine co-treated with Atropine] inhibits the reaction [Soman results in increased expression of IL1B protein] (PMID 22245128)
- IL1R1 protein affects the susceptibility to Soman (PMID 28866071)
- IL1RN protein affects the susceptibility to Soman (PMID 28866071)
- [Atropine co-treated with Ketamine] inhibits the reaction [Soman results in increased expression of IL6 mRNA] (PMID 22245128)
- [Atropine co-treated with Ketamine] inhibits the reaction [Soman results in increased expression of IL6 protein] (PMID 22245128)
- PON1 protein results in decreased susceptibility to Soman (PMID 15707963)
- PON1 protein results in increased hydrolysis of Soman (PMID 15707963)
- RGN protein results in increased hydrolysis of Soman (PMID 20176006)
- [Ketamine co-treated with Atropine] inhibits the reaction [Soman results in increased expression of SOCS3 mRNA] (PMID 22245128)
- [Ketamine co-treated with Atropine] inhibits the reaction [Soman results in increased expression of TNF mRNA] (PMID 22245128)
- [Ketamine co-treated with Atropine] inhibits the reaction [Soman results in increased expression of TNF protein] (PMID 22245128)
- [Ketamine co-treated with Atropine] inhibits the reaction [Soman results in increased expression of VCAM1 mRNA] (PMID 22245128)
